Curated chemical-gene interactions, Comparative Toxicogenomics Database
Organism: Oryctolagus cuniculus

Interactions in context:
- the compound inhibits the reaction [[PYGM protein results in increased reduction of sodium arsenate] which results in increased chemical synthesis of arsenite] (PMID 17693424)
- the compound results in decreased uptake of [Iron binds to TF protein] (PMID 8735697)
- the compound results in decreased uptake of [Manganese binds to TF protein] (PMID 8735697)

Effects on cell and tissue processes:
- [the compound results in decreased positive regulation of endocytosis] results in decreased uptake of [Iron binds to TF protein], in Reticulocytes, Cells, Cultured (PMID 8735697)
- [the compound results in decreased positive regulation of endocytosis] results in decreased uptake of [Manganese binds to TF protein], in Reticulocytes, Cells, Cultured (PMID 8735697)
- [the compound results in decreased positive regulation of endocytosis] which results in decreased uptake of Iron, in Reticulocytes, Cells, Cultured (PMID 8735697)
- [the compound results in decreased positive regulation of endocytosis] which results in decreased uptake of Manganese, in Reticulocytes, Cells, Cultured (PMID 8735697)
- Chlorides affects the reaction [the compound results in decreased proton transmembrane transport], in Colon, Membranes (PMID 3021724)
- the compound inhibits the reaction [Adenosine Triphosphate results in increased proton transmembrane transport], in Kidney (PMID 2461097)
- the compound results in decreased proton transmembrane transport, in Colon, Membranes (PMID 3021724)

Compound: Ethylmaleimide (MeSH D005033)
